Ezh2 (enhancer of zeste 2 polycomb repressive complex 2 subunit)
Rattus norvegicus, PhosphoSitePlus regulatory sites

Protein type: EC 2.1.1.43; METHYLTRANSFERASE; Methyltransferase; Methyltransferase, protein lysine
UniProt: B5DFE2

Modified sites with a known effect (1):
- S21 phosphorylation: CWRKRVKsEYMRLRQ | function: methylation; enzymatic activity, inhibited | process: apoptosis, altered | PMID 33321190
